Reaction class: C1b-C1y:*-O2x:C1c+O1a-C1y+O1a; O1a-O2x:*-C1y:C1c-C1y
KEGG reaction class RC00108 (atom-type changes at the reaction centre, the different atoms and the matched atoms)

## Substrate-product pairs
D-Glucose 6-phosphate / Sorbitol 6-phosphate
D-Galactose / Galactitol
D-Mannose / Mannitol
D-Glucuronate / L-Gulonate
alpha-D-Glucose / D-Sorbitol
D-Mannose 6-phosphate / D-Mannitol 1-phosphate
D-Galacturonate / L-Galactonate
D-Mannonate / D-Mannuronate
Rifamycin W / Rifamycin W-hemiacetal

## Reactions
Sorbitol 6-phosphate + NADP+ <=> D-Glucose 6-phosphate + NADPH + H+ (R00834)
D-Galactose + NADH + H+ <=> Galactitol + NAD+ (R01093)
D-Galactose + NADPH + H+ <=> Galactitol + NADP+ (R01095)
L-Gulonate + NADP+ <=> D-Glucuronate + NADPH + H+ (R01481)
D-Sorbitol + NADP+ <=> alpha-D-Glucose + NADPH + H+ (R01787)
D-Mannitol 1-phosphate + NADP+ <=> D-Mannose 6-phosphate + NADPH + H+ (R01817)
D-Mannonate + NAD+ <=> D-Mannuronate + NADH + H+ (R02455)
D-Mannonate + NADP+ <=> D-Mannuronate + NADPH + H+ (R02456)
Mannitol + Oxygen <=> D-Mannose + Hydrogen peroxide (R05698)
Rifamycin W <=> Rifamycin W-hemiacetal (R06992)
Mannitol + NAD+ <=> D-Mannose + NADH + H+ (R07135)
L-Galactonate + NADP+ <=> D-Galacturonate + NADPH + H+ (R07676)
L-Galactonate + NAD+ <=> D-Galacturonate + NADH + H+ (R10565)
D-Sorbitol + Oxygen <=> alpha-D-Glucose + Hydrogen peroxide (R11620)

## Pathways
Pentose and glucuronate interconversions (rn00040)
Fructose and mannose metabolism (rn00051)
Galactose metabolism (rn00052)
Ascorbate and aldarate metabolism (rn00053)
Biosynthesis of ansamycins (rn01051)
Metabolic pathways (rn01100)
Biosynthesis of secondary metabolites (rn01110)
Biosynthesis of cofactors (rn01240)

## Orthologs
alcohol dehydrogenase (NADP+) [EC:1.1.1.2] (K00002)
aldehyde reductase [EC:1.1.1.21] (K00011)
alditol oxidase [EC:1.1.3.41] (K00594)
D-galacturonate reductase [EC:1.1.1.-] (K18106)
D-galacturonate reductase [EC:1.1.1.365] (K19634)
D-galacturonate reductase [EC:1.1.1.365] (K19642)
